TNS1 (tensin 1)
Signalling relations curated in SPIKE. Organism: Homo sapiens.

- Downstream: TNS1 regulates (effect not stated) VCL. Extracted automatically from Kegg XML filespath:hsa04510
- Interacts with: NPHP1 (IP) [PMID 16713569]; YWHAZ (Y2H) [PMID 20936779]